MNXR173132: R00887

Reaction: GDP + Mannan = GDP-alpha-D-mannose
Not balanced or not checked.
Compounds:
- GDP (MNXM1103285; chebi:58189), C10H12N5O11P2, charge -3, SMILES NC1=NC2=C(N=CN2[C@@H]2O[C@H](COP(=O)([O-])OP(=O)([O-])[O-])[C@@H](O)[C@H]2O)C(=O)N1
- Mannan (MNXM732284; seedM:cpd11685)
- GDP-alpha-D-mannose (MNXM1104188; chebi:57527), C16H23N5O16P2, charge -2, SMILES NC1=NC2=C(N=CN2[C@@H]2O[C@H](COP(=O)([O-])OP(=O)([O-])O[C@H]3O[C@H](CO)[C@@H](O)[C@H](O)[C@@H]3O)[C@@H](O)[C@H]2O)C(=O)N1
EC numbers: 2.4.1.-

The same reaction in each source database:
- ModelSEED rxn15089 (R00887): GDP-mannose = GDP + Mannan
